Pathway: GMP biosynthesis
Organism: Lactococcus lactis subsp. lactis (strain IL1403) (Streptococcus lactis)

Class: Purine metabolism

Sub-pathway: GMP from XMP (L-Gln route)
Step 1 of 1: GMP synthase [glutamine-hydrolyzing], gene guaA (LL1486), UniProt Q9CFJ0, EC 6.3.5.2
  XMP + L-glutamine + ATP + H2O = GMP + L-glutamate + AMP + diphosphate + 2 H(+) [RHEA:11680]
